# Ranagengliotucel-T (USAN)
KEGG drug D09372
Also called: Glionix (TN)

[Properties]
Type: Cellular therapy product

[Efficacy]
Antineoplastic

[Comment]
Autologous vaccine cocktail of TGF-beta blocked, whole brain cancer tumor cells
Cell therapy treatment for brain cancer

[Cross-references]
PubChem: 96026052
